Organism: not recorded
EC: 2.7.7.12
Copies in the complex: 2

## Reactions catalysed
Uridine diphosphategalactose + Glucose 1-phosphate <=> Uridine diphosphate glucose + Galactose 1-phosphate
Uridine diphosphate glucose + Galactose 1-phosphate <=> Uridine diphosphategalactose + Glucose 1-phosphate
Uridine diphosphategalactose + Glucose 1-phosphate => Galactose 1-phosphate + Uridine diphosphate glucose

Enzyme or complex: Galactose-1-phosphate uridylyltransferase (GALT, UniProt F1MQ04)